Pathway: selenocysteinyl-tRNA(Sec) biosynthesis
Organism: Borrelia duttonii (strain Ly)

Class: Aminoacyl-tRNA biosynthesis

Sub-pathway: L-seryl-tRNA(Sec) from L-serine and tRNA(Sec)
Step 1 of 1: Serine--tRNA ligase, gene serS (BDU_226), UniProt B5RL50, EC 6.1.1.11
  tRNA(Ser) + L-serine + ATP = L-seryl-tRNA(Ser) + AMP + diphosphate + H(+) [RHEA:12292]
  tRNA(Sec) + L-serine + ATP = L-seryl-tRNA(Sec) + AMP + diphosphate + H(+) [RHEA:42580]
  Location: Cytoplasm
  Function: Catalyzes the attachment of serine to tRNA(Ser). Is also able to aminoacylate tRNA(Sec) with serine, to form the misacylated tRNA L-seryl-tRNA(Sec), which will be further converted into selenocysteinyl-tRNA(Sec).
  Evidence for the pathway: by sequence model
